4 reactions in ModelSEED biochemistry, ordered through shared intermediates.

1. L-Glutamate:NADP+ oxidoreductase (deaminating) (rxn00184): H2O + NADP + L-Glutamate <=> NADPH + NH3 + 2-Oxoglutarate + H+. EC 1.4.1.3, 1.4.1.4; dG'0 8.4 +/- 0.6 kcal/mol (openTECR)
2. L-Glutamate:ammonia ligase (ADP-forming) (rxn00187): ATP + NH3 + L-Glutamate <=> ADP + Phosphate + L-Glutamine + H+. EC 6.3.1.2; dG'0 -4.1 +/- 0.6 kcal/mol (openTECR)
3. ferredoxin-nitrite reductase (rxn19701): 2 H2O + NH3 + 6 Oxidized-ferredoxins <=> 7 H+ + Nitrite + 6 Reduced-ferredoxins. EC 1.7.7.1
4. assimilatory nitrate reductase (rxn17266): H2O + Nitrite + 2 Oxidized-ferredoxins <=> 3 H+ + Nitrate + 2 Reduced-ferredoxins. EC 1.7.7.2

Name of this MetaCyc pathway: nitrate reduction VI (assimilatory)
Classes: Nitrate Reduction; Nitrogen Compound Metabolism; Inorganic Nutrient Metabolism; Degradation/Utilization/Assimilation
Contains: L-glutamate biosynthesis III; L-glutamine biosynthesis I